Type: protein
Organism: Homo sapiens

Targets:
[this protein] up-regulates the activity of PKA (protein family) by binding. PMID 33802009
[this protein] up-regulates the quantity of 3',5'-cyclic AMP (small molecule) by chemical modification. PMID 15385642

Regulator: ADCY3
Identifier: O60266
Protein name: Adenylate cyclase type 3